THEM6 (chromosome 8 open reading frame 55)
Signalling relations curated in SPIKE. Organism: Homo sapiens.

Interacts with: CFTR (Y2H) [PMID 17145710]